harmol + dimethylallyl diphosphate = 6-(3-dimethylallyl)harmol + diphosphate
Rhea reaction RHEA:72983

Left side:
- harmol: CHEBI:192558; formula C12H10N2O, charge 0; SMILES Cc1nccc2c1[nH]c1cc(O)ccc12
- dimethylallyl diphosphate [prenyl diphosphate(3−)]: CHEBI:57623; formula C5H9O7P2, charge -3; SMILES CC(C)=CCOP(=O)([O-])OP(=O)([O-])[O-]
Right side:
- 6-(3-dimethylallyl)harmol: CHEBI:192559; formula C17H18N2O, charge 0; SMILES CC(C)=CCc1cc2c(cc1O)[nH]c1c(C)nccc12
- diphosphate [diphosphate(3−)]: CHEBI:33019; formula HO7P2, charge -3; SMILES O=P([O-])([O-])OP(=O)([O-])O
Reaction SMILES (left to right): C/C1=N/C=C\C2=C1NC1=C2C=CC(O)=C1.CC(C)=CCOP(=O)([O-])OP(=O)([O-])[O-]>>CC(C)=CCC1=CC2=C(C=C1O)NC1=C2/C=C\N=C/1C.O=P([O-])([O-])OP(=O)([O-])O
Status: approved, chemically balanced.

Enzymes curated in Swiss-Prot (2 proteins, 2 organisms):
- Aspergillus fumigatus (Neosartorya fumigata): cdpNPT, Cyclic dipeptide prenyltransferase (D1D8L6; physiological direction left-to-right; experimental; PMID:35767141)
- Aspergillus fumigatus (strain ATCC MYA-4609 / CBS 101355 / FGSC A1100 / Af293) (Neosartorya fumigata): CdpNPT, Cyclic dipeptide prenyltransferase (Q4WB07; physiological direction left-to-right; experimental; PMID:35767141)

Literature: PMID:35767141
